ADGRG5 (G protein-coupled receptor 114)
Signalling relations curated in SPIKE. Organism: Homo sapiens.

Member of: Adhesion GPCRs (family)